RHEA:82623: (E,E)-epoxyfarnesyl-5,7-dihydroxy-4,6-dimethylphthalide + H(+) = preandiloid A

Left side:
- (E,E)-epoxyfarnesyl-5,7-dihydroxy-4,6-dimethylphthalide [(E,E)-epoxyfarnesyl-5,7-dihydroxy-4,6-dimethylphthalide(1−)]: CHEBI:232431; formula C25H33O5, charge -1; SMILES CC1=C([O-])C2=C(COC2=O)[C@@](C)(C/C=C(\C)CC/C=C(\C)CC[C@@H]2OC2(C)C)C1=O
- H(+) [hydron]: CHEBI:15378; formula H, charge 1; SMILES [H+]
Right side:
- preandiloid A: CHEBI:232432; formula C25H34O5, charge 0; SMILES CC1=C2O[C@@]3(C)CC[C@H]4C(C)(C)[C@@H](O)CC[C@]4(C)[C@@H]3C[C@]2(C)C2=C(C(=O)OC2)C1=O
Reaction SMILES (left to right): CC1=C([O-])C2=C(COC2=O)[C@@](C)(C/C=C(\C)CC/C=C(\C)CC[C@@H]2OC2(C)C)C1=O.[H+]>>[H][C@@]12C[C@]3(C)C4=C(C(=O)OC4)C(=O)C(C)=C3O[C@@]1(C)CC[C@@]1([H])C(C)(C)[C@@H](O)CC[C@]21C
Status: approved, chemically balanced.
Cross-references: MetaCyc RXN-16083

Literature: PMID:25216349
